Type: synthetic organic

Targets:
1. GluN2A [GRIN2A] (channel blocker, non-selective; human)
2. GluN2B [GRIN2B] (channel blocker, non-selective; human)
3. GluN2C [GRIN2C] (channel blocker, non-selective; human)
4. GluN2D [GRIN2D] (channel blocker, non-selective; human)
5. Kir3.2 [Kcnj6] (gating inhibitor, antagonist; pIC50 3.7; mouse; PMID 8630252)

Ligand: dizocilpine